Category: Tissue
Organism: Homo sapiens
Source: UniProt tissue, tissue

Members (6):
- GGT1, MEST, SEPTIN9, SYNM, TMOD2, WDR19